Caption: Dual effects of aerobic glycolysis. Aerobic glycolysis has dual effects in the microenvironment of bone tumors. Tumor cells consume a large amount of glucose through enhanced glycolytic pathways, resulting in a reduction of glucose in the microenvironment. This state of glucose deficiency inhibits the glycolytic metabolism of T cells, thereby limiting their proliferation and effector functions. Meanwhile, a large amount of lactic acid produced during the glycolysis process of tumor cells enters T cells, resulting in the accumulation of lactic acid and protons within T cells and disrupting their metabolic balance. Treg has unique metabolic adaptability in a low-glucose environment and can utilize lactic acid as an energy source, thereby maintaining its high inhibitory function in the tumor microenvironment. These factors eventually lead to T cell dysfunction and exhaustion. On the other hand, lactic acid can directly dissolve hydroxyapatite in bone tissue and release calcium ions at the same time, promoting the differentiation of osteoclasts. Lactic acid and tissue acidification can also synergistically promote osteoclasts, further intensifying osteolysis.By Figdraw
Paper: Breaking the vicious cycle: Multifunctional nanomaterials targeting Tumor metabolic reprogramming to overcome T cell exhaustion and bone repair failure in bone tumors. Shijin Guo, et al. Mater Today Bio. 2025 Oct;34(NA). PMC12448039, F2
Pathway figure: Dual effects of aerobic glycolysis
